SCO0194 regulon
Streptomyces coelicolor A3(2), Abasy Atlas

Activated targets (3):
- SCO0186, phytoene dehydrogenase (phytoene desaturase) (secreted protein): strong evidence
- SCO0194, sigma factor: strong evidence
- SCO0191, lycopene cyclase: strong evidence

Targets with no stated sign (7):
- SCO0187, phytoene synthase: weak evidence
- SCO0185, geranylgeranyl pyrophosphate synthase: weak evidence
- SCO0195, lipoprotein: weak evidence
- SCO0196, hypothetical protein: weak evidence
- SCO0190, methyltransferase: weak evidence
- SCO0189, dehydrogenase: weak evidence
- SCO0188, methylesterase: weak evidence
